IRF7 (interferon regulatory factor 7)
Signalling relations curated in SPIKE. Organism: Homo sapiens.

- Member of: IFN regulatory factors (family)
- Upstream: IKBKE activates (+) IRF7 by phosphorylation [Civas 2006, PMID 16380379]
- Upstream: ISGF3 activates (+) IRF7 by transcription regulation [Decker 2005, PMID 16110316]
- Upstream: TBK1 activates (+) IRF7 by phosphorylation [Civas 2006, PMID 16380379]
- Upstream: IRAK1 activates (+) IRF7 by phosphorylation [O'Neill 2007, PMID 17457343]
- Downstream: IRF7 activates (+) IFNB1 by transcription regulation [Kawai 2006, PMID 16410796]
- Interacts with: PIAS4 [PMID 15251447]; ALK (Y2H) [PMID 17145710]; TBK1 (Y2H) [PMID 17599067]